EC 3.4.22.1: cathepsin B (BRENDA) (part 4 of 17)
Reaction: Hydrolysis of proteins with broad specificity for peptide bonds. Preferentially cleaves -Arg-Arg-/- bonds in small molecule substrates (thus differing from cathepsin L). In addition to being an endopeptidase, shows peptidyl-dipeptidase activity, liberating C-terminal dipeptides
Inhibitors (-) in Homo sapiens: N-([(2S,3S)-3-((5-amino-1-[(4-carbamimidamidobutyl)carbamoyl]pentyl)carbamoyl)oxiran-2-yl]carbonyl)-L-leucyl-L-proline [Frlan 2006]; N-([(2S,3S)-3-(ethoxycarbonyl)oxiran-2-yl]carbonyl)-L-leucyl-L-proline [Frlan 2006]; N-([(2S,3S)-3-carboxyoxiran-2-yl]carbonyl)-L-leucyl-L-leucine [Frlan 2006]; N-([(2S,3S)-3-carboxyoxiran-2-yl]carbonyl)-L-leucyl-L-proline [Frlan 2006]; N-[(1R)-1-cyano-2-([3-(2H-tetrazol-2-yl)benzyl]oxy)ethyl]-3-methyl-Na-(3-oxo-1,3-dihydro-2-benzofuran-5-yl)-L-phenylalaninamide (IC50: 0.000005 mM) [Frlan 2006]; N-[(1S)-3-(benzyloxy)-1-cyanopropyl]-Nalpha-(diphenylacetyl)-3-methyl-L-phenylalaninamide (IC50: 0.0000102 mM) [Frlan 2006]; N-[(3-methoxy-1,2,4-thiadiazolidin-5-yl)carbamoyl]-L-leucyl-L-proline (IC50: 0.390 mM) [Frlan 2006]; Na-[(benzyloxy)carbonyl]-N-(3-methoxy-1,2,4-thiadiazolidin-5-yl)-L-phenylalaninamide (IC50: 0.021 mM) [Frlan 2006]; Nalpha-(tert-butoxycarbonyl)-N-((1S)-2-[(2R,3R)-2-carboxy-3-(ethoxycarbonyl)aziridin-1-yl]-1-methyl-2-oxoethyl)-L-phenylalaninamide [Frlan 2006]; Nalpha-[(benzyloxy)carbonyl]-N-[(2R,3S)-2-(carboxyoxy)-4-oxoazetidin-3-yl]-L-phenylalaninamide (IC50: 0.00047 mM) [Frlan 2006]; Nalpha-[(benzyloxy)carbonyl]-N-[(3S,4R)-2-oxo-4-phenoxyazetidin-3-yl]-L-phenylalaninamide (IC50: 0.00043 mM) [Frlan 2006]; Nalpha-[(benzyloxy)carbonyl]-N-[(5R,6R)-4,4-dioxido-7-oxo-4-thia-1-azabicyclo[3.2.0]hept-6-yl]-L-phenylalaninamide (IC50: 0.00035 mM) [Frlan 2006]; Nalpha-[(benzyloxy)carbonyl]-N-[(5R,6R)-7-oxo-4-thia-1-azabicyclo[3.2.0]hept-6-yl]-L-phenylalaninamide (IC50: more than 0.00050 mM) [Frlan 2006]; Nalpha-[(benzyloxy)carbonyl]-N-[(5R,6S)-7-oxo-4-oxa-1-azabicyclo[3.2.0]hept-6-yl]-L-phenylalaninamide (IC50: 0.00176 mM) [Frlan 2006]; Nalpha-[(benzyloxy)carbonyl]-N-[(6R)-4-oxido-7-oxo-4-thia-1-azabicyclo[3.2.0]hept-6-yl]-L-phenylalaninamide (IC50: 0.0164 mM) [Frlan 2006]; TMC-52A (irreversible inhibition, IC50: 0.000320 mM) [Frlan 2006]; TMC-52B (irreversible inhibition, IC50: 0.000200 mM) [Frlan 2006]; TMC-52C (irreversible inhibition, IC50: 0.000460 mM) [Frlan 2006]; TMC-52D (irreversible inhibition, IC50: 0.000280 mM) [Frlan 2006]; tokaramide A (IC50: 0.0000624 mM) [Frlan 2006]; WF14861 (irreversible inhibition, IC50: 0.000016 mM) [Frlan 2006]; WF14865A (irreversible inhibition, IC50: 0.0000084 mM) [Frlan 2006]; WF14865B (irreversible inhibition, IC50: 0.000013 mM) [Frlan 2006]; YM 51084 (IC50: 0.000012 mM) [Frlan 2006]; Z-Phe-Ala-CH2-O-CO-(2,4,6-trimethyl)-Ph [Frlan 2006]; Z-Phe-Ala-CH2-O-CO-(2,5-(CF3)2)-Ph [Frlan 2006]
Inhibitors (-) in Homo sapiens: Z-Phe-Ala-CH2-O-CO-(2,6-(CF3)2)-Ph [Frlan 2006]; Z-Phe-Cys(SBzl)-CH2-O-CO-(2,6-(CF3)2)-Phe [Frlan 2006]; Z-Phe-Lys-CH2-O-CO-(2,4,6-trimethyl)-Ph [Frlan 2006]; trans-epoxysuccinyl-L-leucyl-amido(4-guanidino)butane (E-64) [Troy 2004]; AMF1 [Zeng 2006]; AMF2 [Zeng 2006]; AMF3 [Zeng 2006]; AMF4 (IC50: 0.00062 mM) [Zeng 2006]; AMF5 [Zeng 2006]; HIF (IC50: 0.00058 mM) [Zeng 2006]; CA-074 Me [Laurent-Matha 2006]; CA-074 Me (99.4% inhibition at 0.010 mM in cell lysates) [Premzl 2006]; N-(L-3-trans-propylcarbamoyloxirane-2-carbonyl)-L-isoleucyl-L-proline (CA-074, 40.4% inhibition at 0.010 mM in cell lysates) [Premzl 2006]; trans-epoxysuccinyl-L-leucyl-amido(4-guanidino)butane (E-64, 63.2% inhibition at 0.010 mM in cell lysates) [Premzl 2006]; Z-Arg-Gly-Pro-Agly-Gly-Glu-OMe [Wieczerzak 2005]; Z-Arg-Leu-His-Agly-Ile-Val-OMe [Wieczerzak 2005]; Z-Arg-Leu-Phe-Agly-Val-Ala-OMe [Wieczerzak 2005]; Z-Arg-Leu-Val-Agly-Gly-Asp-OMe [Wieczerzak 2005]; Z-Arg-Leu-Val-Agly-Gly-Glu-OMe [Wieczerzak 2005]; Z-Arg-Leu-Val-Agly-Ser-Ala-OMe [Wieczerzak 2005]; Z-Arg-Nle-Pro-Agly-Gly-Glu-OMe [Wieczerzak 2005]; Z-Arg-Nle-Val-Agly-Gly-Glu-OMe [Wieczerzak 2005]; [N-(L-3-trans-propylcarbamoyl oxirane-2-carbonyl)-L-isoleucyl-L-proline] (specific inhibitor) [Serveau-Avesque 2006]; 5-amino-1-(phenylsulfonyl)-1H-pyrazol-3-yl thiophene-2-carboxylate [Myers 2007]; 5-amino-1-[(4-fluorophenyl)sulfonyl]-1H-pyrazol-3-yl furan-2-carboxylate [Myers 2007]; 5-amino-1-[(4-fluorophenyl)sulfonyl]-1H-pyrazol-3-yl thiophene-2-carboxylate [Myers 2007]; 5-amino-1-[(4-methoxyphenyl)sulfonyl]-1H-pyrazol-3-yl thiophene-2-carboxylate [Myers 2007]; 5-amino-1-[(4-methylphenyl)sulfonyl]-1H-pyrazol-3-yl furan-2-carboxylate [Myers 2007]; 5-amino-1-[(4-methylphenyl)sulfonyl]-1H-pyrazol-3-yl thiophene-2-carboxylate [Myers 2007]; E-64 (irreversible inhibitor) [Myers 2007]; CA030 [Hoang 2008a]; di-(2-ethylhexyl)phthalate (non-competitive inhibitor) [Hoang 2008a]; dibutyl phthalate (non-competitive inhibitor) [Hoang 2008a]; [L-3-trans-(propylcarbamoyl)oxirane-2-carbonyl]-L-isoleucyl-L-proline methyl ester (CA-074-Me, specific inhibitor) [Fujisawa 2007]; CA-074 (0.0005 mM) [Bueth 2007]; NS-196 (0.0005 mM) [Bueth 2007]; (triethylphosphine)gold(I) chloride [Gunatilleke 2008a]; chloro(diethylphenylphosphine)gold(I) [Gunatilleke 2008a]; chloro(ethyldiphenylphosphine)gold(I) [Gunatilleke 2008a]; chloro(triphenylphosphine)gold(I) [Gunatilleke 2008a, Gunatilleke 2008b]; triethylphosphine(2,3,4,6-tetra-O-acetyl-beta-1-D-thiopyranosato-S)gold(I) (auranofin) [Gunatilleke 2008a]
Inhibitors (-) in Homo sapiens: L-trans-epoxysuccinyl-Ile-Pro-methyl ester (complete inhibition at 0.025 mM) [Nagaraj 2006]; CA-074 (0.001 mM) [Hasan 2006]; auranofin (competitive, reversible inhibitor of cathepsin B) [Gunatilleke 2008b]; chloro(tris(p-fluorophenyl)phosphine)gold(I) [Gunatilleke 2008b]; chloro[4-(diphenylphosphino-kappaP)benzenamine]gold(I) [Gunatilleke 2008b]; chloro[4-(diphenylphosphino-kappaP)benzoato]gold(I) [Gunatilleke 2008b]; chloro[diphenyl(phenylmethyl)phosphine]gold(I) [Gunatilleke 2008b]; chloro[diphenyl[4-(2-phenyl-1,3-dioxolan-2-yl)phenyl]phosphine-kappaP]gold(I) [Gunatilleke 2008b]; chloro[N-[2-(diphenylphosphino-kappaP)ethyl]benzamide]gold(I) [Gunatilleke 2008b]; chloro[N-[2-(diphenylphosphino-kappaP)ethyl]benzeneacetamide]gold(I) [Gunatilleke 2008b]; chloro[N-[2-(diphenylphosphino-kappaP)ethyl]benzenepropanamide]gold(I) [Gunatilleke 2008b]; chloro[tris(p-methoxyphenyl)phosphine]gold(I) [Gunatilleke 2008b]; chloro[tris(pentafluorophenyl)phosphine]gold(I) [Gunatilleke 2008b]; chloro[[1,1'-biphenyl]-4-yldiphenylphosphine]gold(I) [Gunatilleke 2008b]; sodium chloro[[4,4',4''-(phosphinidyne-kappaP)tris[benzenesulfonato]]aurate] [Gunatilleke 2008b]; Ca-074 methyl ester [Link 2007]; MG-132 [Link 2007]; cystatin [Rhee 2009]; ruthenium(II)-arene compounds behave as powerful inhibitors [Rhee 2009]; CA-074 (irreversible cathepsin B inhibitor) [Caglic 2009]; chicken cystatin [Caglic 2009]; 1-(3-chlorophenyl)-3-[1-[(2-cyanotetrahydropyridazin-1(2H)-yl)carbonyl]-2-methylpropyl]urea [Kim 2008]; 1-(4-chlorophenyl)-3-[1-[(2-cyanotetrahydropyridazin-1(2H)-yl)carbonyl]-2-methylpropyl]urea [Kim 2008]; 1-(4-cyanophenyl)-3-[1-[(2-cyanotetrahydropyridazin-1(2H)-yl)carbonyl]-2-methylpropyl]urea [Kim 2008]; 1-[1-[(2-cyanotetrahydropyridazin-1(2H)-yl)carbonyl]-2-methylpropyl]-3-(3-methylphenyl)urea [Kim 2008]; 1-[1-[(2-cyanotetrahydropyridazin-1(2H)-yl)carbonyl]-2-methylpropyl]-3-phenylurea [Kim 2008]; 1-[1-[(2-cyanotetrahydropyridazin-1(2H)-yl)carbonyl]-2-methylpropyl]-3-[3-(trifluoromethyl)phenyl]urea [Kim 2008]; inhibitory activities of N-cyano-tetrahydro-pyridazine derivatives, docking studies, overview [Kim 2008]; tert-butyl ([1-[(2-cyanotetrahydropyridazin-1(2H)-yl)carbonyl]-2-methylpropyl]carbamoyl)carbamate [Kim 2008]; [1-(2-cyano-tetrahydro-pyridazine-1-carbonyl)-2-methyl-propyl]-carbamic acid benzyl ester [Kim 2008]; (1S,3S)-3,5,12-trihydroxy-3-(hydroxyacetyl)-10-methoxy-6,11-dioxo-1,2,3,4,6,11-hexahydrotetracen-1-yl 2,3,6-trideoxy-3-[([[4-([N-[6-(2,5-dioxo-2,5-dihydro-1H-pyrrol-1-yl)hexanoyl]-L-phenylalanyl-L-lysyl]amino)benzyl]oxy]carbonyl)amino]-a-L-lyxo-hexopyranoside (a Phe-Lys-para-aminobenzyloxycarbonyl-doxorubicin prodrug-albumin) [Abu Ajaj 2009]
Inhibitors (-) in Homo sapiens: N-(L-3-trans-propylcarbonyl-oxirane-2-carbonyl)-L-isoleucyl-L-proline methyl ester (i.e. CA074Me, inhibits the enzyme and PANC-1 cellular invasiveness, overview) [Hwang 2009a]; chagasin (an inhibitor from Trypanosoma cruzi, Three residues from chagasin, Leu65, Gly66, and Ala67, interact with cathepsin B residues Gly74, Gly73, and Asn72, binding mode and structure of wild-type enzyme and non-glycosylated S115A and H110A/S115A cathepsin B mutants, modeling, overview) [Redzynia 2008]; CA-074Me (a specific inhibitor for cathepsin B) [Yamaguchi 2008]; cystatin C (Porphyromonas gingivalis interrupts the interaction of cathepsin B with its inhibitor cystatin) [Elkaim 2008]; CA074Me [Ha 2008]; (2(1H)-pyridinethionato-kappaS2)[2,6-bis[(mercapto-kappaS)methyl]pyridine-kappaN] oxorhenium(V) [Fricker 2008]; (acetato)(isopropylamine)(2-((2dimethylamino)-methyl)phenyl)Pd(II) [Fricker 2008]; (chloro)(isopropylamine)(2-((2dimethylamino)methyl)phenyl)Pd(II) [Fricker 2008]; (chloro)(pryidinyl)(2-((2dimethylamino)methyl)phenyl)Pd(II) [Fricker 2008]; (chloro)[2,6-bis[(mercapto-kappaS)methyl]pyridine-kappaN1] oxorhenium(V) [Fricker 2008]; (methanethiolato)[2,2'-(thio-kappaS)bis[ethanethiolato-kappaS]] oxorhenium(V) [Fricker 2008]; (p-methoxyphenylthiolato-S)[2,2'-(thio-kappaS)bis[ethanethiolato-kappaS]] oxorhenium(V) [Fricker 2008]; (p-methoxyphenylthiolato-S)[2,6-bis[(mercapto-kappaS)methyl]pyridine-kappaN] oxorhenium(V) [Fricker 2008]; aceto[2,6-bis[(butylthio-kappaS)methyl]phenyl-kappaC]-,(SP-4-3)Pd(II) [Fricker 2008]; aceto[2,6-bis[(methylthio-kappaS)methyl]phenyl-kappaC]-,(SP-4-3)Pd(II) [Fricker 2008]; aceto[2,6-bis[(phenylthio-kappaS)methyl]phenyl-kappaC]-, (SP-4-3)Pd(II) [Fricker 2008]; chloro-[2,2'-(thio-kappaS)bis[ethanethiolato-kappaS]] oxorhenium(V) [Fricker 2008]; diacetato(2-((2dimethylamino)methyl)phenyl)-Au(III) [Fricker 2008]; diaceto[2-[(2-pyridinyl-kappaN)methyl]-phenyl-kappaC]Au(III)- (SP-4-3) [Fricker 2008]; dichloro(2-((2dimethylamino)methyl)phenyl)Au(III) [Fricker 2008]; dichloro[2-[(2-pyridinyl-kappaN)methyl]phenyl-kappaC]Au(III) [Fricker 2008]; malonato(2-((2dimethylamino)methyl)phenyl)Au(III) [Fricker 2008]; [2-(mercapto-kappaS)benzoato(2-)-kappaO][2-[(2-pyridinyl-kappaN)methyl]phenyl-kappaC]Au(III) [Fricker 2008]; CA-074 (a selective cell-impermeable cathepsin B inhibitor) [Giusti 2008]; CA-074Me (a selective cell-permeable cathepsin B inhibitor) [Giusti 2008]; E-64 (broad-spectrum cysteine protease inhibitor, complete inhibition) [Giusti 2008]
Inhibitors (-) in Homo sapiens: inhibitor screening, overview [Schenker 2008]; [2-[2-(2,4-dioxo-1,3-thiazolidin-3-yl)ethylamino]-2-oxoethyl] 2-(furan-2-carbonylamino) acetate (i.e. DOFA, a reversible, double-headed competitive inhibitor of cathepsin B, the dioxothiazolidine head of the compound sterically hinders binding of the C-terminal residue of substrates resulting in inhibition of the exopeptidase activity of cathepsin B in a physiopathologically relevant pH range, competitive versus substrates ortho-aminobenzoyl-Gly-Ile-Val-Arg-Ala-Lys-Nepsilon-2,4-dinitrophenyl-OH and carbobenzoxy-Arg-Arg-7-amido-4-methylcoumarin, structure and enzyme docking, overview) [Schenker 2008]; cystatin C (an endogenous inhibitor of cysteine cathepsins, expression patterns of cathepsin B and cystatin C) [Aoki 2008]; NC-2300 (i.e. monosodium (2S,3S)-3-[[(1S)-1-isobutoxymethyl-3-methylbutyl]carbamoyl]oxirane-2-carboxylate, a cysteine cathepsin inhibitor) [Aoki 2008]; CA-074 (a cathepsin B inhibitor) [Geraghty 2008]; alpha-1-antitrypsin aerosolised augmentation abrogates neutrophil elastase-induced expression of cathepsin B in vivo and in vitro [Geraghty 2008]; CA-074 (a cathepsin B inhibitor significantly attenuates the ratio of hypodiploid and apoptotic cells, partially blocks caspase 3 activation and inhibits reduction of cell viability induced by emodin) [Wang 2008]; CA-074-Me (Cat B-selective inhibitor) [Li 2009a]; CA-074-Me [Morishige 2010, Puissant 2010]; CA-074-Me (suppresses microglia conditioned culture medium-induced glioma cell death) [Hwang 2009b]; N-benzyloxycarbonyl-Val-Ala-Asp-fluoromethyl ketone [Hwang 2009b]; trans-epoxysuccinyl-leucylamido(4-guanidino)butane [Hwang 2009b]; (2E)-3-chloro-1-phenyl-2-(trichloro-lambda4-tellanyl)prop-2-en-1-ol [Cunha 2009]; (2Z)-1,3-bis(4-ethoxyphenyl)-4-(trichloro-lambda4-tellanyl)but-2-en-1-one [Cunha 2009]; (2Z)-1,3-bis(4-methoxyphenyl)-4-(trichloro-lambda4-tellanyl)but-2-en-1-one [Cunha 2009]; (2Z)-1,3-diphenyl-4-(trichloro-llambda4-tellanyl)but-2-en-1-one [Cunha 2009]; (3E)-2-bromo-3-(bromomethylidene)-2-(4-methoxyphenyl)-1-oxa-2l4-telluraspiro[3.5]nonane [Cunha 2009]; (3E)-2-chloro-3-(chloromethylidene)-2-(4-methoxyphenyl)-1-oxa-2l4-telluraspiro[3.5]nonane [Cunha 2009]; (3E)-4-chloro-3-[dichloro(4-methoxyphenyl)-l4-tellanyl]-2-methylbut-3-en-2-ol [Cunha 2009]; 1,1,3-trichloro-2,4,5,6-tetrahydro-1H-1-benzotellurophene [Cunha 2009]; 1-(dichloro[(1E)-1-chloro-3-methoxyprop-1-en-2-yl]-l4-tellanyl)-4-methoxybenzene [Cunha 2009]
Inhibitors (-) in Homo sapiens: 1-(dichloro[(Z)-2-chloro-2-phenylethenyl]-l4-tellanyl)-4-methoxybenzene (bis-vinylic organotellurane, can be a candidate as a starting compound to design more efficient and specific inhibitors for cathepsin B) [Cunha 2009]; 2-[(6-([3'-(aminomethyl)biphenyl-3-yl]oxy)-3,5-difluoropyridin-2-yl)oxy]benzoic acid [Cunha 2009]; ammonium 1-tribromo-1,3,2-dioxatellurolane [Cunha 2009]; ammonium 1-trichloro-1,3,2-dioxatellurolane [Cunha 2009]; design and synthesis of hypervalent tellurium compounds, and irreversible inhibition of cathepsins B by hypervalent tellurium compounds, e.g. organotellurium(IV) compounds, i.e. organotelluranes, that react with thiols forming mixed dichalcogenides, with a tellurium-sulfur bond. Mechanisms for two- and one-step irreversible enzyme inhibition, overview [Cunha 2009]; N-benzyl-N,N-diethylethanaminium 1-trichloro-4-chloro-2,3-dihydro-2-oxatellurophene [Cunha 2009]; trichloro(dioxoethylene-O,O')tellurate [Cunha 2009]; [N-benzyl-N,N-diethylethanaminium]2 hexachloro-lambda6-tellane [Cunha 2009]; arsenite (i.e. arsenic trioxide, inhibits CatB in glioblastoma cells, 20% inhibition at 0.022 mM, 50% at 0.020 mM) [Pucer 2010]; CA-074-Me (strong inhibition) [Pucer 2010]; CLIK148 [Pucer 2010]; (2S)-2-amino-N-[(1S)-2-(biphenyl-4-yl)-1-cyanoethyl]butanamide [Li 2009b]; N-[(1E,3S)-5-phenyl-1-(phenylsulfonyl)pent-1-en-3-yl]-L-norvalinamide [Li 2009b]; N2-(morpholin-4-ylcarbonyl)-N-[(1E,3S)-5-phenyl-1-(phenylsulfonyl)pent-1-en-3-yl]-L-leucinamide [Li 2009b]; no inhibition of cathepsin B by SDF-1 in vivo [Kenig 2010]; Fmoc-Tyr-Ala-CHN2 (FYAD, an irreversible inhibitor of cathepsin B, induces apoptosis of neuroblastoma cells but not of other tumor cells. Inhibitors that affect only one enzyme or fail to maintain inhibition of both cathepsins B and L do not induce apoptosis of these cells, overview) [Colella 2010]; 95-100% enzyme inhibition is required to cause neuroblastoma cell death [Colella 2010]; Z-Phe-Gly-NHO-Bz (an inhibitor of both cathepsins B and L, causes death of many cell types) [Colella 2010]; CA-074 Me (a specific cathepsin B inhibitor) [Bhoopathi 2010]; benzylamido-L-trans-epoxysuccinyl-Ile-O-benzyl ester [Tomoo 2010]; benzylamido-L-trans-epoxysuccinyl-Ile-Pro-OH [Tomoo 2010]; CA-074-Me (i.e. propylcarbonyl-L-trans-epoxysuccinyl-Ile-Pro-OH, enzyme binding structure at the active site cleft, modelling, overview) [Tomoo 2010]; CA030 (i.e. ethoxy-L-trans-epoxysuccinyl-Ile-Pro-OH) [Tomoo 2010]; E64c (the (2S,3S)-3-(L-[N-(3-methylbutyl)amino]leucyl) side chain binds at the S1 and S3 subsites) [Tomoo 2010]
Inhibitors (-) in Homo sapiens: ethoxy-L-trans-epoxysuccinyl-Gly-Pro-OH [Tomoo 2010]; ethoxy-L-trans-epoxysuccinyl-Ile-Ala-OH [Tomoo 2010]; ethoxy-L-trans-epoxysuccinyl-Ile-Ile-OH [Tomoo 2010]; ethoxy-L-trans-epoxysuccinyl-Ile-OH [Tomoo 2010]; ethoxy-L-trans-epoxysuccinyl-Thr-Ile-OH [Tomoo 2010]; development of cathepsin inhibitors and structure-based design of cathepsin B-specific inhibitor, binding mode at the active site and structure-activity relationship, overview. Quantitative assesment of inhibitor binding at the SN-site of cathepsin B, overview [Tomoo 2010]; propylcarbonyl-L-trans-epoxysuccinyl-Ile-O-benzyl ester [Tomoo 2010]; propylcarbonyl-L-trans-epoxysuccinyl-Ile-Pro-O-methyl ester [Tomoo 2010]; CID 647501 [Huryn 2009]; CID 653297 [Huryn 2009]; CID 66541 [Huryn 2009]; screening of pyrimidotriazine-diones and pyrazole sulfonamides as cathepsin B inhibitors, structure-function relationship, overview. Pyrimidotriazine-dione inhibitors, along with several structurally unrelated compounds, are inactive in presence of the reductant cysteine or DTT, thus the inhibitors are acting through a DTT-dependent redox cycling mechanism, rather than through direct inhibition of the enzyme [Huryn 2009]; correlation between cathepsin B inhibition and cytotoxicity for a series of palladacycles, that show in vitro activity as cytotoxic agents on A2780/S cells and also as cathepsin B inhibitors, synthesis and crystal structure of palladacycles, overview [Spencer 2009a]; [(1-methyl-5-phenyl-1H-benzo[e][1,4]diazepin-2(3H)-one)Pd(1,3,5-triaza-7-phosphoadamantane)Cl] [Spencer 2009a]; [(benzyl(methyl)sulfane)Pd(1,3,5-triaza-7-phosphaadamantane)Cl] [Spencer 2009a]; [(N,N-dimethyl-1-phenylmethanamine)Pd(1,3,5-triaza-7-phosphoadamantane)Cl] [Spencer 2009a]; [Pd2((R)-3-isopropyl-1-methyl-5-phenyl-1H-benzo[e][1,4]diazepin-2(3H)-one)2(m-1,1'-bis(diphenylphosphino)ferrocene)Cl2] [Spencer 2009a]; [Pd2((R)-3-isopropyl-1-methyl-5-phenyl-1H-benzo[e][1,4]diazepin-2(3H)-one)2(m-1,2-bis(diphenylphosphino)ethane)Cl2] [Spencer 2009a]; [Pd2((S)-3-isopropyl-1-methyl-5-phenyl-1H-benzo[e][1,4]diazepin-2(3H)-one)2(m-1,2-bis(diphenylphosphino)ethane)Cl2] [Spencer 2009a]; [Pd2(1-methyl-5-phenyl-1H-benzo[e][1,4]diazepin-2(3H)-one)2(m-1,1'-bis(diphenylphosphino)ferrocene)Cl2] [Spencer 2009a]; [Pd2(1-methyl-5-phenyl-1H-benzo[e][1,4]diazepin-2(3H)-one)2(m-1,2-bis(diphenylphosphino)ethane)Cl2] [Spencer 2009a]; synthesis and screening of organometallic compounds of general formula [(arene)M(PTA)nXm]Y with metal M = Ru2+, Os2+, Rh3+, or Ir3+, and X = Cl or mPTA, and Y = OTf, PF6, for cytotoxicity and ability to inhibit cathepsin B in vitro, overview. Thermodynamics in solution for metal complexes adducts with N-acetyl-L-cysteine-N'-methylamide, inhibitor binding kinetics, structure-function relationship, overview [Casini 2010]
Inhibitors (-) in Homo sapiens: NAMI-A (i.e. [imidazoleH][trans-Ru(DMSO)(imidazole)Cl4], an antimetastatic compound) [Casini 2010]; Os(II)-pentamethylcyclopentadienyl 1,3,5-triaza-7-phosphatricyclo-[3.3.1.1]decane N-acetyl-L-cysteine-N'-methylamide (i.e. OSPTAC) [Casini 2010]; Ru(II)-pentamethylcyclopentadienyl 1,3,5-triaza-7-phosphatricyclo-[3.3.1.1]decane N-acetyl-L-cysteine-N'-methylamide (i.e. RAPTA-C) [Casini 2010]; [imidazoleH][trans-Ru(imidazole)2Cl4] (i.e. KP1019) [Casini 2010]; [Ir(III)-pentamethylcyclopentadienyl-(1,3,5-triaza-7-phospatatricyclo[3.3.1.1]decane)Cl2] [Casini 2010]; [Ir(III)-pentamethylcyclopentadienyl-(1,3,5-triaza-7-phosphatricyclo-[3.3.1.1]decane)2Cl]PF6 [Casini 2010]; [Ir(III)-pentamethylcyclopentadienyl-methyl(1,3,5-triaza-7-phosphatricyclo-[3.3.1.1]decane)Cl2]OTf [Casini 2010]; [Ir(III)-pentamethylcyclopentadienyl-methyl(1,3,5-triaza-7-phosphatricyclo-[3.3.1.1]decane)Cl](OTf)PF6 [Casini 2010]; [Ru(II)-pentamethylcyclopentadienyl-(1,3,5-triaza-7-phosphatatricyclo[3.3.1.1]decane)Cl2] [Casini 2010]; 2A2 monoclonal antibody (binds to the epitope EPGYSP sequence, i.e. in the nonapeptide CIAEPGYSP, that is located between amino acid residues 133-138 of cathepsin B in the proximity of the occluding loop, surface plasmon resonance analysis, overview. Binding of 2A2 monoclonal antibody to the cathepsin B/cystatin C complex causes the dissociation of cystatin C from the complex, and binding of the antibody induces a conformational change in cathepsin B, stabilizing its exopeptidase conformation and thus disabling its harmful action associated with its endopeptidase activity) [Mirkovic 2009]; DCG-04 (an E-64-type inhibitor, inhibits both mature cathepsin B and its zymogen) [Pungercar 2009]; CA-074-Me (cathepsin B inhibition decreases hepatic stellate cell proliferation and the expression of phenotypic markers of hepatic stellate cell activation, and it down-regulate alpha-smooth musle actin mRNA and protein levels in LX2 cells, overview. Reduction of CtsB and/or CtsD levels by siRNA decreases cell proliferation, compared to control siRNA-transfected LX2 cells) [Moles 2009]; CA-074-OMe (blocks cysteine cathepsins in addition to CatB in in primary human antigen-presenting cells) [Reich 2009]; Z-Arg-Leu-Arg-alpha-aza-glycyl-Ile-Val-OMe (i.e. ZRLR, a highly selective cathepsin B inhibitor, cell-permeable, almost complete inhibition at 0.0001 mM) [Reich 2009]; CA-074Me [Beckham 2009]; E-64 (an irreversible cysteine protease inhibitor) [Beckham 2009]

References:
[Frlan 2006] Frlan, R.; Gobec, S. Inhibitors of cathepsin B (2006), Curr. Med. Chem., 13, 2309-2327.
[Troy 2004] Troy, A.M.; Sheahan, K.; Mulcahy, H.E.; Duffy, M.J.; Hyland, J.M.; ODonoghue, D.P. Expression of cathepsin B and L antigen and activity is associated with early colorectal cancer progression (2004), Eur. J. Cancer, 40, 1610-1616.
[Zeng 2006] Zeng, G.Z.; Pan, X.L.; Tan, N.H.; Xiong, J.; Zhang, Y.M. Natural biflavones as novel inhibitors of cathepsin B and K (2006), Eur. J. Med. Chem., 41, 1247-1552.
[Laurent-Matha 2006] Laurent-Matha, V.; Derocq, D.; Prebois, C.; Katunuma, N.; Liaudet-Coopman, E. Processing of human cathepsin D is independent of its catalytic function and auto-activation: involvement of cathepsins L and B (2006), J. Biochem., 139, 363-371.
[Premzl 2006] Premzl, A.; Turk, V.; Kos, J. Intracellular proteolytic activity of cathepsin B is associated with capillary-like tube formation by endothelial cells in vitro (2006), J. Cell. Biochem., 97, 1230-1240.
[Wieczerzak 2005] Wieczerzak, E.; Jankowska, E.; Rodziewicz-Motowidlo, S.; Gieldon, A.; Lagiewka, J.; Grzonka, Z.; Abrahamson, M.; Grubb, A.; Broemme, D. Novel azapeptide inhibitors of cathepsins B and K. Structural background to increased specificity for cathepsin B (2005), J. Pept. Res., 66 Suppl 1, 1-11.
[Serveau-Avesque 2006] Serveau-Avesque, C.; Ferrer-Di Martino, M.; Herve-Grepinet, V.; Hazouard, E.; Gauthier, F.; Diot, E.; Lalmanach, G. Active cathepsins B, H, K, L and S in human inflammatory bronchoalveolar lavage fluids (2006), Biol. Cell., 98, 15-22.
[Myers 2007] Myers, M.C.; Napper, A.D.; Motlekar, N.; Shah, P.P.; Chiu, C.H.; Beavers, M.P.; Diamond, S.L.; Huryn, D.M.; Smith, A.B. Identification and characterization of 3-substituted pyrazolyl esters as alternate substrates for cathepsin B: the confounding effects of DTT and cysteine in biological assays (2007), Bioorg. Med. Chem. Lett., 17, 4761-4766.
[Hoang 2008a] Hoang, V.L.; Li, Y.; Kim, S.K. Cathepsin B inhibitory activities of phthalates isolated from a marine Pseudomonas strain (2008), Bioorg. Med. Chem. Lett., 18, 2083-2088.
[Fujisawa 2007] Fujisawa, A.; Kambe, N.; Saito, M.; Nishikomori, R.; Tanizaki, H.; Kanazawa, N.; Adachi, S.; Heike, T.; Sagara, J.; Suda, T.; Nakahata, T.; Miyachi, Y. Disease-associated mutations in CIAS1 induce cathepsin B-dependent rapid cell death of human THP-1 monocytic cells (2007), Blood, 109, 2903-2911.
[Bueth 2007] Bueth, H.; Luigi Buttigieg, P.; Ostafe, R.; Rehders, M.; Dannenmann, S.R.; Schaschke, N.; Stark, H.J.; Boukamp, P.; Brix, K. Cathepsin B is essential for regeneration of scratch-wounded normal human epidermal keratinocytes (2007), Eur. J. Cell Biol., 86, 747-761.
[Gunatilleke 2008a] Gunatilleke, S.S.; de Oliveira, C.A.; McCammon, J.A.; Barrios, A.M. Inhibition of cathepsin B by Au(I) complexes: a kinetic and computational study (2008), J. Biol. Inorg. Chem., 13, 555-561.
[Nagaraj 2006] Nagaraj, N.S.; Vigneswaran, N.; Zacharias, W. Cathepsin B mediates TRAIL-induced apoptosis in oral cancer cells (2006), J. Cancer Res. Clin. Oncol., 132, 171-183.
[Hasan 2006] Hasan, L.; Mazzucchelli, L.; Liebi, M.; Lis, M.; Hunger, R.E.; Tester, A.; Overall, C.M.; Wolf, M. Function of liver activation-regulated chemokine/CC chemokine ligand 20 is differently affected by cathepsin B and cathepsin D processing (2006), J. Immunol., 176, 6512-6522.
[Gunatilleke 2008b] Gunatilleke, S.S.; Barrios, A.M. Tuning the Au(I)-mediated inhibition of cathepsin B through ligand substitutions (2008), J. Inorg. Biochem., 102, 555-563.
[Link 2007] Link, M.A.; Silva, L.A.; Schaffer, P.A. Cathepsin B mediates cleavage of herpes simplex virus type 1 origin binding protein (OBP) to yield OBPC-1, and cleavage is dependent upon viral DNA replication (2007), J. Virol., 81, 9175-9182.
[Rhee 2009] Rhee, S.H.; Kang, J.; Nahm, D.S. Cystatins and cathepsin B during orthodontic tooth movement (2009), Am. J. Orthod. Dentofacial. Orthop., 135, 99-105.
[Caglic 2009] Caglic, D.; Kosec, G.; Bojic, L.; Reinheckel, T.; Turk, V.; Turk, B. Murine and human cathepsin B exhibit similar properties: possible implications for drug discovery (2009), Biol. Chem., 390, 175-179.
[Kim 2008] Kim, S.H.; Jhon, D.J.; Song, J.H.; No, J.S.; Kang, N.S. Effect of novel N-cyano-tetrahydro-pyridazine compounds, a class of cathepsin K inhibitors, on the bone resorptive activity of mature osteoclasts (2008), Bioorg. Med. Chem. Lett., 18, 3988-3991.
[Abu Ajaj 2009] Abu Ajaj, K.; Graeser, R.; Fichtner, I.; Kratz, F. In vitro and in vivo study of an albumin-binding prodrug of doxorubicin that is cleaved by cathepsin B (2009), Cancer Chemother. Pharmacol., 64, 413-418.
[Hwang 2009a] Hwang, J.H.; Lee, S.H.; Lee, K.H.; Lee, K.Y.; Kim, H.; Ryu, J.K.; Yoon, Y.B.; Kim, Y.T. Cathepsin B is a target of Hedgehog signaling in pancreatic cancer (2009), Cancer Lett., 273, 266-272.
[Redzynia 2008] Redzynia, I.; Ljunggren, A.; Abrahamson, M.; Mort, J.S.; Krupa, J.C.; Jaskolski, M.; Bujacz, G. Displacement of the occluding loop by the parasite protein, chagasin, results in efficient inhibition of human cathepsin B (2008), J. Biol. Chem., 283, 22815-22825.
[Yamaguchi 2008] Yamaguchi, T.; Naruishi, K.; Arai, H.; Nishimura, F.; Takashiba, S. IL-6/sIL-6R enhances cathepsin B and L production via caveolin-1-mediated JNK-AP-1 pathway in human gingival fibroblasts (2008), J. Cell. Physiol., 217, 423-432.
[Elkaim 2008] Elkaim, R.; Werner, S.; Kocgozlu, L.; Tenenbaum, H. P. gingivalis regulates the expression of cathepsin B and cystatin C (2008), J. Dent. Res., 87, 932-936.
[Ha 2008] Ha, S.D.; Martins, A.; Khazaie, K.; Han, J.; Chan, B.M.; Kim, S.O. Cathepsin B is involved in the trafficking of TNF-alpha-containing vesicles to the plasma membrane in macrophages (2008), J. Immunol., 181, 690-697.
[Fricker 2008] Fricker, S.P.; Mosi, R.M.; Cameron, B.R.; Baird, I.; Zhu, Y.; Anastassov, V.; Cox, J.; Doyle, P.S.; Hansell, E.; Lau, G.; Langille, J.; Olsen, M.; Qin, L.; Skerlj, R.; Wong, R.S.; Santucci, Z.; McKerrow, J.H. Metal compounds for the treatment of parasitic diseases (2008), J. Inorg. Biochem., 102, 1839-1845.
[Giusti 2008] Giusti, I.; D'Ascenzo, S.; Millimaggi, D.; Taraboletti, G.; Carta, G.; Franceschini, N.; Pavan, A.; Dolo, V. Cathepsin B mediates the pH-dependent proinvasive activity of tumor-shed microvesicles (2008), Neoplasia, 10, 481-488.
[Schenker 2008] Schenker, P.; Alfarano, P.; Kolb, P.; Caflisch, A.; Baici, A. A double-headed cathepsin B inhibitor devoid of warhead (2008), Protein Sci., 17, 2145-2155.
[Aoki 2008] Aoki, T.; Kataoka, H.; Ishibashi, R.; Nozaki, K.; Hashimoto, N. Cathepsin B, K, and S are expressed in cerebral aneurysms and promote the progression of cerebral aneurysms (2008), Stroke, 39, 2603-2610.
[Geraghty 2008] Geraghty, P.; Rogan, M.P.; Greene, C.M.; Brantly, M.L.; ONeill, S.J.; Taggart, C.C.; McElvaney, N.G. Alpha-1-antitrypsin aerosolised augmentation abrogates neutrophil elastase-induced expression of cathepsin B and matrix metalloprotease 2 in vivo and in vitro (2008), Thorax, 63, 621-626.
[Wang 2008] Wang, C.; Jiang, Z.; Yao, J.; Wu, X.; Sun, L.; Liu, C.; Duan, W.; Yan, M.; Sun, L.; Liu, J.; Zhang, L. Participation of cathepsin B in emodin-induced apoptosis in HK-2 cells (2008), Toxicol. Lett., 181, 196-204.
[Li 2009a] Li, J.H.; DAlessio, A.; Pober, J.S. Lipopolysaccharide can trigger a cathepsin B-dependent programmed death response in human endothelial cells (2009), Am. J. Pathol., 175, 1124-1135.
[Morishige 2010] Morishige, T.; Yoshioka, Y.; Tanabe, A.; Yao, X.; Tsunoda, S.; Tsutsumi, Y.; Mukai, Y.; Okada, N.; Nakagawa, S. Titanium dioxide induces different levels of IL-1beta production dependent on its particle characteristics through caspase-1 activation mediated by reactive oxygen species and cathepsin B (2010), Biochem. Biophys. Res. Commun., 392, 160-165.
[Hwang 2009b] Hwang, S.Y.; Yoo, B.C.; Jung, J.W.; Oh, E.S.; Hwang, J.S.; Shin, J.A.; Kim, S.Y.; Cha, S.H.; Han, I.O. Induction of glioma apoptosis by microglia-secreted molecules: The role of nitric oxide and cathepsin B (2009), Biochim. Biophys. Acta, 1793, 1656-1668.
[Cunha 2009] Cunha, R.L.; Gouvea, I.E.; Feitosa, G.P.; Alves, M.F.; Broemme, D.; Comasseto, J.V.; Tersariol, I.L.; Juliano, L. Irreversible inhibition of human cathepsins B, L, S and K by hypervalent tellurium compounds (2009), Biol. Chem., 390, 1205-1212.
[Pucer 2010] Pucer, A.; Castino, R.; Mirkovi?, B.; Falnoga, I.; Slejkovec, Z.; Isidoro, C.; Lah, T.T. Differential role of cathepsins B and L in autophagy-associated cell death induced by arsenic trioxide in U87 human glioblastoma cells (2010), Biol. Chem., 391, 519-531.
[Li 2009b] Li, J.; Petrassi, H.; Tumanut, C.; Masick, B.; Trussell, C.; Harris, J. Substrate optimization for monitoring cathepsin C activity in live cells (2009), Bioorg. Med. Chem., 17, 1064-1070.
[Kenig 2010] Kenig, S.; Alonso, M.B.; Mueller, M.M.; Lah, T.T. Glioblastoma and endothelial cells cross-talk, mediated by SDF-1, enhances tumour invasion and endothelial proliferation by increasing expression of cathepsins B, S, and MMP-9 (2010), Cancer Lett., 289, 53-61.
[Colella 2010] Colella, R.; Lu, G.; Glazewski, L.; Korant, B.; Matlapudi, A.; England, M.R.; Craft, C.; Frantz, C.N.; Mason, R.W. Induction of cell death in neuroblastoma by inhibition of cathepsins B and L (2010), Cancer Lett., 294, 195-203.
[Bhoopathi 2010] Bhoopathi, P.; Chetty, C.; Gujrati, M.; Dinh, D.H.; Rao, J.S.; Lakka, S. Cathepsin B facilitates autophagy-mediated apoptosis in SPARC overexpressed primitive neuroectodermal tumor cells (2010), Cell Death Differ., 17, 1529-1539.
[Tomoo 2010] Tomoo, K. Development of cathepsin inhibitors and structure-based design of cathepsin B-specific inhibitor (2010), Curr. Top. Med. Chem., 10, 696-707.
[Huryn 2009] Huryn, D.M.; Smith, A.B. The identification, characterization and optimization of small molecule probes of cysteine proteases: experiences of the Penn center for molecular discovery with cathepsin B and cathepsin L (2009), Curr. Top. Med. Chem., 9, 1206-1216.
[Spencer 2009a] Spencer, J.; Casini, A.; Zava, O.; Rathnam, R.P.; Velhanda, S.K.; Pfeffer, M.; Callear, S.K.; Hursthouse, M.B.; Dyson, P.J. Excellent correlation between cathepsin B inhibition and cytotoxicity for a series of palladacycles (2009), Dalton Trans., 2009, 10731-10735.
[Casini 2010] Casini, A.; Edafe, F.; Erlandsson, M.; Gonsalvi, L.; Ciancetta, A.; Re, N.; Ienco, A.; Messori, L.; Peruzzini, M.; Dyson, P.J. Rationalization of the inhibition activity of structurally related organometallic compounds against the drug target cathepsin B by DFT (2010), Dalton Trans., 39, 5556-5563.
[Mirkovic 2009] Mirkovic, B.; Premzl, A.; Hodnik, V.; Doljak, B.; Jevnikar, Z.; Anderluh, G.; Kos, J. Regulation of cathepsin B activity by 2A2 monoclonal antibody (2009), FEBS J., 276, 4739-4751.
[Pungercar 2009] Pungercar, J.R.; Caglic, D.; Sajid, M.; Dolinar, M.; Vasiljeva, O.; Pozgan, U.; Turk, D.; Bogyo, M.; Turk, V.; Turk, B. Autocatalytic processing of procathepsin B is triggered by proenzyme activity (2009), FEBS J., 276, 660-668.
[Moles 2009] Moles, A.; Tarrats, N.; Fernandez-Checa, J.C.; Mari, M. Cathepsins B and D drive hepatic stellate cell proliferation and promote their fibrogenic potential (2009), Hepatology, 49, 1297-1307.
[Reich 2009] Reich, M.; Wieczerzak, E.; Jankowska, E.; Palesch, D.; Boehm, B.O.; Burster, T. Specific cathepsin B inhibitor is cell-permeable and activates presentation of TTC in primary human dendritic cells (2009), Immunol. Lett., 123, 155-159.
[Beckham 2009] Beckham, S.A.; Piedrafita, D.; Phillips, C.I.; Samarawickrema, N.; Law, R.H.; Smooker, P.M.; Quinsey, N.S.; Irving, J.A.; Greenwood, D.; Verhelst, S.H.; Bogyo, M.; Turk, B.; Coetzer, T.H.; Wijeyewickrema, L.C.; Spithill, T.W.; Pike, R.N. A major cathepsin B protease from the liver fluke Fasciola hepatica has atypical active site features and a potential role in the digestive tract of newly excysted juvenile parasites (2009), Int. J. Biochem. Cell Biol., 41, 1601-1612.
[Puissant 2010] Puissant, A.; Colosetti, P.; Robert, G.; Cassuto, J.P.; Raynaud, S.; Auberger, P. Cathepsin B release after imatinib-mediated lysosomal membrane permeabilization triggers BCR-ABL cleavage and elimination of chronic myelogenous leukemia cells (2010), Leukemia, 24, 115-124.